Reaction: alpha-L-rhamnose + RH = Alpha-L-Rhamnosides + H2O
Not balanced or not checked.
Compounds:
- alpha-L-rhamnose (MNXM3536; chebi:27907), C6H12O5, charge 0, SMILES C[C@@H]1O[C@@H](O)[C@H](O)[C@H](O)[C@H]1O
- RH (MNXM681118; seedM:cpd28035), *, charge 0, SMILES [*]
- Alpha-L-Rhamnosides (MNXM491352; seedM:cpd22361), C6H11O5*, charge 0, SMILES [*]O[C@@H]1O[C@@H](C)[C@H](O)[C@@H](O)[C@H]1O
- H2O (WATER; mnx:WATER), H2O, charge 0, SMILES [H]O[H]

The same reaction in each source database:
- ModelSEED: H2O + Alpha-L-Rhamnosides = alpha-L-Rhamnose + RH

Names: alpha-L-rhamnosidase N; 3.2.1.40-RXN.c; alpha-L-rhamnosidase; alpha-L-rhamnosidase T; alpha-L-rhamnoside rhamnohydrolase
EC numbers: 3.2.1.40 (alpha-L-rhamnosidase)
Source identifiers: ModelSEED rxn17962
MetaNetX MNXR174357
